Automatic matches of the figure's words to Homo sapiens gene names (unchecked): PRC1, CDK4, MDM2
Automatic matches of the figure's words to Mus musculus gene names (unchecked): Prc1, Cdk4, Mdm2

Caption: Role of Bmi-1 in Ink4a/Arf Pathway. This figure shows how PRC1 component Bmi-1 helps in the mediation of transcriptional repression at the Ink4a/Arf locus. This mechanism leads to downstream repression of cell cycle and oncogenic pathways.
Paper: Bmi-1: At the crossroads of physiological and pathological biology. Resham Bhattacharya, et al. Genes Dis. 2015 Sep;2(3):225-239. PMC4593320, F2
Pathway figure: Role of Bmi-1 in Ink4a/Arf Pathway
